Curated lipid reactions of one Mus musculus enzyme (SwissLipids):

- octanoate + ATP + CoA => octanoyl-CoA + diphosphate + AMP [RHEA:33632]
- decanoate + ATP + CoA => decanoyl-CoA + diphosphate + AMP [RHEA:33628]
- dodecanoate + ATP + CoA => dodecanoyl-CoA + diphosphate + AMP [RHEA:33624]
- ATP + CoA + tetradecanoate => AMP + diphosphate + tetradecanoyl-CoA [RHEA:33620]
- CoA + hexanoate + ATP => diphosphate + AMP + hexanoyl-CoA [RHEA:43741]
- CoA + ATP + benzoate => AMP + benzoyl-CoA + diphosphate [RHEA:10133]
- butyrate + ATP + CoA => diphosphate + butanoyl-CoA + AMP [RHEA:46173]
- CoA + ATP + hexadecanoate => hexadecanoyl-CoA + diphosphate + AMP [RHEA:30752]

This is Acsm1 (Acyl-coenzyme A synthetase ACSM1, mitochondrial, Q91VA0), Mus musculus.